dUMP
KEGG compound C00365
Also called: Deoxyuridylic acid; Deoxyuridine monophosphate; Deoxyuridine 5'-phosphate; 2'-Deoxyuridine 5'-phosphate

[Properties]
  Formula: C9H13N2O8P
  Exact mass: 308.0410
  Mol weight: 308.18

[Reactions]
  dCMP + H2O <=> dUMP + Ammonia (R01663, EC 3.5.4.12)
  ATP + dUMP <=> ADP + dUDP (R02098, EC 2.7.4.4, 2.7.4.9)
  ATP + Deoxyuridine <=> ADP + dUMP (R02099, EC 2.7.1.145, 2.7.1.21)
  dUTP + H2O <=> dUMP + Diphosphate (R02100, EC 3.6.1.23, 3.6.1.-)
  dUMP + 5,10-Methylenetetrahydrofolate <=> Dihydrofolate + dTMP (R02101, EC 2.1.1.45)
  dUMP + H2O <=> Deoxyuridine + Orthophosphate (R02102, EC 3.1.3.5, 3.1.3.89)
  5,10-Methylenetetrahydrofolate + dUMP + NADPH + H+ <=> Tetrahydrofolate + dTMP + NADP+ (R06613, EC 2.1.1.148)
  dCTP + 2 H2O <=> dUMP + Diphosphate + Ammonia (R07307, EC 3.5.4.30)

[Pathways]
  Pyrimidine metabolism (map00240)
  One carbon pool by folate (map00670)
  Metabolic pathways (map01100)
  Nucleotide metabolism (map01232)
  Antifolate resistance (map01523)
  Folate transport and metabolism (map04981)

[Modules]
  Pyrimidine deoxyribonucleotide biosynthesis, UDP => dTTP (M00938)

[Classification]
  Compounds with biological roles > Nucleic acids > Nucleotides > Deoxyribonucleotides

[Cross-references]
  CAS: 964-26-1
  PubChem: 3656
  ChEBI: 17622
  KNApSAcK: C00019282
  PDB-CCD: DU[PDBj] UMP[PDBj]
  J-GLOBAL: J298.569A
